RHEA:39467: (2E,7Z,10Z,13Z,16Z,19Z)-docosahexaenoyl-CoA + NADPH + H(+) = (7Z,10Z,13Z,16Z,19Z)-docosapentaenoyl-CoA + NADP(+)

Left side:
- (2E,7Z,10Z,13Z,16Z,19Z)-docosahexaenoyl-CoA [(2E,7Z,10Z,13Z,16Z,19Z)-docosahexaenoyl-CoA(4−)]: CHEBI:76461; formula C43H62N7O17P3S, charge -4; SMILES CC/C=C\C/C=C\C/C=C\C/C=C\C/C=C\CCC/C=C/C(=O)SCCNC(=O)CCNC(=O)[C@H](O)C(C)(C)COP(=O)([O-])OP(=O)([O-])OC[C@H]1O[C@@H](n2cnc3c(N)ncnc32)[C@H](O)[C@@H]1OP(=O)([O-])[O-]
- NADPH [NADPH(4−)]: CHEBI:57783; formula C21H26N7O17P3, charge -4; SMILES NC(=O)C1=CN([C@@H]2O[C@H](COP(=O)([O-])OP(=O)([O-])OC[C@H]3O[C@@H](n4cnc5c(N)ncnc54)[C@H](OP(=O)([O-])[O-])[C@@H]3O)[C@@H](O)[C@H]2O)C=CC1
- H(+) [hydron]: CHEBI:15378; formula H, charge 1; SMILES [H+]
Right side:
- (7Z,10Z,13Z,16Z,19Z)-docosapentaenoyl-CoA [(7Z,10Z,13Z,16Z,19Z)-docosapentaenoyl-CoA(4−)]: CHEBI:73870; formula C43H64N7O17P3S, charge -4; SMILES CC/C=C\C/C=C\C/C=C\C/C=C\C/C=C\CCCCCC(=O)SCCNC(=O)CCNC(=O)[C@H](O)C(C)(C)COP(=O)([O-])OP(=O)([O-])OC[C@H]1O[C@@H](n2cnc3c(N)ncnc32)[C@H](O)[C@@H]1OP(=O)([O-])[O-]
- NADP(+) [NADP(3−)]: CHEBI:58349; formula C21H25N7O17P3, charge -3; SMILES NC(=O)c1ccc[n+]([C@@H]2O[C@H](COP(=O)([O-])OP(=O)([O-])OC[C@H]3O[C@@H](n4cnc5c(N)ncnc54)[C@H](OP(=O)([O-])[O-])[C@@H]3O)[C@@H](O)[C@H]2O)c1
Reaction SMILES (left to right): CC/C=C\C/C=C\C/C=C\C/C=C\C/C=C\CCC/C=C/C(=O)SCCNC(=O)CCNC(=O)[C@H](O)C(C)(C)COP(=O)([O-])OP(=O)([O-])OC[C@H]1O[C@@H](N2C=NC3=C2N=CN=C3N)[C@H](O)[C@@H]1OP(=O)([O-])[O-].NC(=O)C1=CN([C@@H]2O[C@H](COP(=O)([O-])OP(=O)([O-])OC[C@H]3O[C@@H](N4C=NC5=C4N=CN=C5N)[C@H](OP(=O)([O-])[O-])[C@@H]3O)[C@@H](O)[C@H]2O)C=CC1.[H+]>>CC/C=C\C/C=C\C/C=C\C/C=C\C/C=C\CCCCCC(=O)SCCNC(=O)CCNC(=O)[C@H](O)C(C)(C)COP(=O)([O-])OP(=O)([O-])OC[C@H]1O[C@@H](N2C=NC3=C2N=CN=C3N)[C@H](O)[C@@H]1OP(=O)([O-])[O-].NC(=O)C1=CC=C[N+]([C@@H]2O[C@H](COP(=O)([O-])OP(=O)([O-])OC[C@H]3O[C@@H](N4C=NC5=C4N=CN=C5N)[C@H](OP(=O)([O-])[O-])[C@@H]3O)[C@@H](O)[C@H]2O)=C1
Status: approved, chemically balanced.
Gene Ontology function: GO:0019166 trans-2-enoyl-CoA reductase (NADPH) activity
Specific form of: a long-chain (2E)-enoyl-CoA + NADPH + H(+) = a long-chain 2,3-saturated fatty acyl-CoA + NADP(+) (RHEA:87663)

Enzymes curated in Swiss-Prot (4 proteins, 4 organisms):
- Homo sapiens (Human): TECR, Very-long-chain enoyl-CoA reductase (Q9NZ01; physiological direction left-to-right; experimental; PMID:12482854)
- Bos taurus (Bovine): TECR, Very-long-chain enoyl-CoA reductase (Q3ZCD7; physiological direction left-to-right; by similarity)
- Mus musculus (Mouse): Tecr, Very-long-chain enoyl-CoA reductase (Q9CY27; physiological direction left-to-right; by similarity)
- Rattus norvegicus (Rat): Tecr, Very-long-chain enoyl-CoA reductase (Q64232; physiological direction left-to-right; by similarity)

Literature: PMID:12482854
